MNXR97468: Dipeptide transport via ABC system gly glu

Reaction: H(+) [side 1] + ADP [side 1] + Gly glu L [side 1] + phosphate [side 1] = ATP [side 1] + Gly glu L [side 2] + H2O [side 1]
Mass and charge balanced. Transport between compartments.
Compounds:
- H(+) (MNXM1; mnx:PROTON), H, charge 1, SMILES [H+]
- ADP (MNXM40333; chebi:456216), C10H12N5O10P2, charge -3, SMILES NC1=NC=NC2=C1N=CN2[C@@H]1O[C@H](COP(=O)([O-])OP(=O)([O-])[O-])[C@@H](O)[C@H]1O
- Gly glu L (MNXM8667; biggM:gly_glu__L)
- phosphate (MNXM9; chebi:43474), HO4P, charge -2, SMILES [H]OP(=O)([O-])[O-]
- ATP (MNXM3; chebi:30616), C10H12N5O13P3, charge -4, SMILES NC1=NC=NC2=C1N=CN2[C@@H]1O[C@H](COP(=O)([O-])OP(=O)([O-])OP(=O)([O-])[O-])[C@@H](O)[C@H]1O
- H2O (WATER; mnx:WATER), H2O, charge 0, SMILES [H]O[H]

The same reaction in each source database:
- BiGG DIPEPabc10 (Dipeptide transport via ABC system gly glu): ADP C10H12N5O10P2 [cytosol] + H+ [cytosol] + Phosphate [cytosol] + Gly glu L C7H11N2O5 [cytosol] = ATP C10H12N5O13P3 [cytosol] + H2O H2O [cytosol] + Gly glu L C7H11N2O5 [extracellular]
- ModelSEED rxn05534 (Dipeptide transport via ABC system (gly-glu); DIPEPabc10): H2O [inside] + ATP [inside] + gly-glu-L [outside] = ADP [inside] + Phosphate [inside] + H+ [inside] + gly-glu-L [inside]
